Pathway figure: The pathway by which LPA increases LPP3 expression
Paper: Regulation of PLPP3 gene expression by NF-κB family transcription factors. Guogen Mao, et al. J Biol Chem. 2019 Sep 20;294(38):14009-14019. PMC6755815, Figure 6
Text mining of the figure suggests these Homo sapiens genes: MAG, LPA, RELA, RELB

Caption: Schematic of the pathway by which LPA increases LPP3 expression. Our data suggest that LPA activates the PI3K–AKT pathway through LPA receptors (LPA1/3) to increase PI3K–AKT activity, which then activates NF-κB through the canonical pathway involving dissociation and ubiquitin-dependent degradation of inhibitory IκB protein, resulting in nuclear translocation of RelA/P50 or RelB/P52 transcriptional activator complexes. These activated NF-κB complexes then bind to the Rel response elements in the PLPP3 promoter that were identified in this study to initiate PLPP3 gene transcription. GPCR, G protein–coupled receptors.
